MetaCyc pathway class: Oxalate Degradation

ModelSEED biochemistry holds 11 reactions in this class.

Broader classes: Carboxylate Degradation; Degradation/Utilization/Assimilation

Pathways whose reactions all fall in this class (7):
- formate oxidation to CO2 (1 reactions)
- oxalate degradation I (2 reactions)
- oxalate degradation II (3 reactions)
- oxalate degradation III (5 reactions)
- oxalate degradation IV (1 reactions)
- oxalate degradation V (1 reactions)
- oxalate degradation VI (4 reactions)